tetrahydrofolate salvage from 5,10-methenyltetrahydrofolate

Organisms with evidence: Escherichia coli K-12 substr. MG1655, Homo sapiens, Lactococcus lactis, Saccharomyces cerevisiae
Source: MetaCyc

Reactions in order:
1. a 5,10-methenyltetrahydrofolate + H2O <=> an N10-formyltetrahydrofolate + H+ (EC 3.5.4.9; METHENYLTHFCYCLOHYDRO-RXN)
   enzyme: methenyltetrahydrofolate cyclohydrolase [Escherichia coli], encoded by folD (b0529); inhibited by 10-formyl-tetrahydrofolate mono-L-glutamate (competitive); located in cytosol
   enzyme: methenyltetrahydrofolate cyclohydrolase [Moorella thermoacetica], encoded by folD (Moth_1516)
   enzyme: methenyltetrahydrofolate cyclohydrolase [Homo sapiens], encoded by MTHFD2 (P13995); located in mitochondrion
   enzyme: methenyl tetrahydrofolate cyclohydrolase [Methylobacterium extorquens], encoded by fchA (MexAM1_META1p1729)
   enzyme: 5,10-methenyl-tetrahydropteroyl-[γ-Glu] 5-hydrolase (decyclizing), gene not recorded (protein CYC subunits); inhibited by 7,8-dihydrofolate monoglutamate (competitive)
   enzyme: methenyl tetrahydrofolate cyclohydrolase, gene not recorded (protein FolD)
   enzyme: methenyltetrahydrofolate cyclohydrolase [Bacillus methanolicus], encoded by folD (I3EAB7)
   enzyme: methenyltetrahydrofolate cyclohydrolase [Homo sapiens], encoded by MTHFD1 (P11586)
   enzyme: methenyltetrahydrofolate cyclohydrolase [Mycoplasma pneumoniae], encoded by folD (MPN_017)
   enzyme: 5,10-methenyltetrahydrofolate 5-hydrolase (decyclizing), gene not recorded (protein CYC subunits)
   enzyme: methenyltetrahydrofolate cyclohydrolase, encoded by folD
   enzyme: methenyltetrahydrofolate cyclohydrolase [Pisum sativum], encoded by AF030516; located in cytosol
2. an N10-formyltetrahydrofolate + N1-(5-phospho-β-D-ribosyl)glycinamide <=> a tetrahydrofolate + N2-formyl-N1-(5-phospho-β-D-ribosyl)glycinamide + H+ (EC 2.1.2.2; GART-RXN)
   enzyme: phosphoribosylglycinamide formyltransferase [Escherichia coli], encoded by purN (b2500); inhibited by β-thiogardideazafolate, N10-formyl-2,4-diaminodideazafolate, N10-(bromoacetyl)-5,8-dideazafolate; located in cytosol
   enzyme: phosphoribosylglycinamide formyltransferase [Saccharomyces cerevisiae], encoded by ADE8 (YDR408C)
   enzyme: phosphoribosylglycinamide formyltransferase [Homo sapiens], encoded by GART (P22102); located in cytoplasm

Genes (8): folD, MTHFD2, fchA, MTHFD1, AF030516, purN, ADE8, GART

Identifier: PWY-6613
Synonyms: folic acid salvage; folate salvage; THF salvage
Pathway class: Folate Biosynthesis
Part of: superpathway of tetrahydrofolate biosynthesis and salvage
Linked pathways: 5,6,7,8-tetrahydrofolate -> folate polyglutamylation
Expected taxonomic range: Eukaryota; Bacteria
References: PMID 1916088, 9190084, 11744531, 11960743, 12644692, 11001804, 3067148, 405403

Summary:
General Background

Tetrahydrofolate (vitamin B9) and its derivatives, commonly termed folates, are essential cofactors that facilitate the transfer of one-carbon units from donor molecules into important biosynthetic pathways leading to methionine, purine, and pyrimidine biosynthesis. Folates also mediate the interconversion of serine and glycine, play a role in histidine catabolism [PMID 11001804], and in plants are also involved in photorespiration, amino acid metabolism and chloroplastic protein biosynthesis [PMID 11960743] [PMID 12644692].

Folates are abundant in green leaves, and folic acid was initially isolated from a large amount (four tons) of spinach leaves. The name folate is derived from the Latin folium (leaf) [PMID 3067148].

Folates are modified by the addition of glutamate moieties conjugated one to another via a series of γ-glutamyl links to form an oligo-γ-glutamyl tail. The polyglutamylated forms are usually preferred by the enzymes that use folates since the turnover rate of those compounds is markedly increased [PMID 9190084]. In addition, in eukaryotic cells the glutamylated forms of folate facilitate the retention of the vitamin within the cell and its subcellular compartments [PMID 1916088].

tetrahydropteroyl mono-L-glutamate (H4PteGlu1) is merely the parent structure of this large family of coenzymes. Members of the family differ in the oxidation state of the pteridine ring, the character of the one-carbon substituent at the N5 and N10 positions (see folate transformations I), and the number of conjugated glutamate residues (see folate polyglutamylation).

About This Pathway

While plants and many microorganisms can synthesize folate coenzymes by the de novo synthesis pathway (see superpathway of tetrahydrofolate biosynthesis), many of them are also capable of salvaging folate from different varieties, such as the 5,10-methenyl form, or the 5- or 10-formyl forms. This pathway describes the conversion of pre-existing 5,10-methylene-tetrahydrofolate and N10-formyl-tetrahydrofolate to tetrahydrofolate.

As vertebrates are not able to synthesize folate in vivo, they are absolutely dependent on nutritional sources, making folate a vitamin. Food folates exist mainly as the polyglutamylated forms N5-methyl-tetrahydrofolate and N10-formyl-tetrahydrofolate (formyl-H4PteGlun) [PMID 405403]. The polyglutamyl folates are first hydrolyzed to monoglutamate forms by γ-glutamyl hydrolase, and subsequently metabolized into N5-methyl-tetrahydropteroyl mono-L-glutamate. More about that process is found at the pathway glutamate removal from folates.

Insufficient supply of the vitamin in vertebrates leads to anemia in adults, and has been shown to cause neural tube malformation in human embryos [PMID 11744531]. In addition, folate defficiency has been linked to a number of other birth defects, several types of cancer, dementia, affective disorders, Down's syndrom, and serious conditions affecting pregnancy outcome (for a review, see [PMID 11001804]).
